# The Pock Size-determining Protein (PSDP) Family (TC 9.B.106)

Transporter Classification Database family. Class 9: Incompletely Characterized Transport Systems; subclass 9.B: Putative transport proteins. Superfamily: Protein Kinase (PK) Superfamily.

The pock size-determining protein, SpdB, is encoded on plasmid pSN22 (Kataoka et al., 1991a). It may enhance efficiency of plasmid transfer (Kataoka et al., 1991b). It is under TraR control and has 325 aas and 4 N-terminal TMSs. Four SpdB proteins (SpdB1-SpdB4) have been idntified (Kataoka et al., 1994). The C-terminal hydrophilic domain is an Ala/Glu-rich domain that is similar to many domains in other proteins such as TolA of E. coli (TC# 1.A.30.2.2). The SpdA (TC# 9.B.106.2.1) and SpdB proteins may function together. It appears that families 9.B.106, and 9.B.148, all containing 4 TMS members, may be homologous to holins of TC family 1.E.72.